sulfuretin
Mus musculus, Comparative Toxicogenomics Database, MeSH C054989

Sulfuretin results in decreased activity of protein:
- Cemip (PMID 39454959)

Effects on cell and tissue processes:
- sulfuretin results in decreased cellular metabolic process, in Oligodendrocyte Precursor Cells, Cells, Cultured (PMID 39454959)
- [sulfuretin co-treated with Hyaluronic Acid] results in increased oligodendrocyte development, in Oligodendrocyte Precursor Cells, Cells, Cultured (PMID 39454959)
